Text mining of the figure suggests these Homo sapiens genes: TAM, MSC, IL11, CXCL12

Caption: TGF-β activation in the tumor microenvironment.
Paper: Transforming Growth Factor-β Signaling Pathway in Colorectal Cancer and Its Tumor Microenvironment. Yoshiro Itatani, et al. Int J Mol Sci. 2019 Dec;20(23):5822. PMC6929101, F3
Pathway figure: TGFB activation in the tumor microenvironment
